gluconate / fructuronate transporter GntP (High-affinity gluconate transporter, gntP, UniProt P0AC95)

Organism: Escherichia coli O157:H7

Function
Involved in gluconate transmembrane transporter activity. High-affinity gluconate transporter with fairly broad specificity, including low affinity for glucuronate, several disaccharides, and some hexoses, but not glucose.

Transport
D-fructuronate: Periplasmic Space => Cytosol; Hydrogen Ion: Periplasmic Space => Cytosol; transporter in Inner Membrane